MNXR148297: difructose-anhydride-I synthase

Reaction: bis-D-fructose 2',1:2,1'-dianhydride + H2O = Inulobiose
Not balanced or not checked.
Compounds:
- bis-D-fructose 2',1:2,1'-dianhydride (MNXM3553; chebi:17618), C12H20O10, charge 0, SMILES OC[C@H]1O[C@@]2(CO[C@]3(CO2)O[C@H](CO)[C@@H](O)[C@@H]3O)[C@@H](O)[C@@H]1O
- H2O (WATER; mnx:WATER), H2O, charge 0, SMILES [H]O[H]
- Inulobiose (MNXM735469; keggG:G10528)
EC numbers: 4.2.1.179 (difructose-anhydride-I synthase)

The same reaction in each source database:
- KEGG R06161: Bis-D-fructose 2',1:2,1'-dianhydride + H2O <=> Inulobiose
